MNXR170082: soluble epoxide hydrolase

Reaction: (13S,14S)-epoxy-(4Z,7Z,9E,11E,16Z,19Z)-docosahexaenoate (MNXM169535) + H2O (WATER) = (13R,14S)-dihydroxy-(4Z,7Z,9E,11E,16Z,19Z)-docosahexaenoate (MNXM745259)
Mass and charge balanced.
Compounds:
- (13S,14S)-epoxy-(4Z,7Z,9E,11E,16Z,19Z)-docosahexaenoate (MNXM169535; chebi:131958), C22H29O3, charge -1, SMILES CC/C=C\C/C=C\C[C@@H]1O[C@H]1/C=C/C=C/C=C\C/C=C\CCC(=O)[O-]
- H2O (WATER; mnx:WATER), H2O, charge 0, SMILES [H]O[H]
- (13R,14S)-dihydroxy-(4Z,7Z,9E,11E,16Z,19Z)-docosahexaenoate (MNXM745259; chebi:137442), C22H31O4, charge -1, SMILES CC/C=C\C/C=C\C[C@H](O)[C@H](O)/C=C/C=C/C=C\C/C=C\CCC(=O)[O-]
EC numbers: 3.3.2.10 (soluble epoxide hydrolase)

The same reaction in each source database:
- MetaCyc RXN-23019: (13S,14S)-epoxy-maresin + H2O => maresin 2
- Rhea 53536: (13S,14S)-epoxy-(4Z,7Z,9E,11E,16Z,19Z)-docosahexaenoate + H2O = (13R,14S)-dihydroxy-(4Z,7Z,9E,11E,16Z,19Z)-docosahexaenoate
